Data on one enzyme class from the literature (BRENDA) (part 4 of 7)
Reaction: Hydrolysis of the bonds linking certain hydrophobic residues in hemoglobin or globin. Also cleaves the small molecule substrates such as Ala-Leu-Glu-Arg-Thr-Phe!Phe(NO2)-Ser-Phe-Pro-Thr
Ki in Plasmodium falciparum: 0.000004 mM for piperidine-4-carboxylic acid [3-[2-(3-chloro-phenoxy)-acetylamino]-2-hydroxy-4-phenyl-butyl]-[2-(4-methoxy-phenyl)-ethyl]-amide [Berry 2000]; 0.00005 mM for PS-273800 [Berry 2000]; 0.00025 mM for Ro40-5576 [Berry 2000, Moon 1998, Tyas 1999]; 0.0014 mM for (2R,3R)-4-(N-benzyl-N'-benzyloxycarbonyl-hydrazino)-2-(4-bromobenzyloxy)-3-hydroxy-N-(2-piperidin-1-ylethyl)-butyramide [Dahlgren 2003]; 0.003 mM for (2S,3R)-4-(N-benzyl-N'-benzyloxycarbonyl-hydrazino)-2-(4-bromobenzyloxy)-3-hydroxy-N-(2-piperidin-1-yl-ethyl)-butyramide [Dahlgren 2003]; 0.0007 mM for Ro40-4388 [Moon 1998]; Ki-values for (2S,5S,6R)-3-aza-5-hydroxy-7-phenyl-6-[(picolyl-L-valinyl)amino]-2-(m-(trifluoromethanesulfonylyxy)benzyl)-heptanoyl amide is above 2000 nM [Noteberg 2003]; 0.0000928 mM for (5S)-1-[(2S,3R)-2-hydroxy-4-phenyl-3-[(picolyl-L-valinyl)amino]butyl]-5-(p-phenylbenzyl)imidazolidine-2,4-dione [Noteberg 2003]; 0.000117 mM for (2S,5S,6R)-3-aza-5-hydroxy-7-phenyl-2-(p-phenylbenzyl)-6-[(picolyl-L-valinyl)amino]heptanoyl amide [Noteberg 2003]; 0.000121 mM for (2S,5S,6R)-3-aza-2-[p-(p-methylphenyl)benzyl]-5-hydroxy-7-phenyl-6-[(picolyl-L-valinyl)amino]heptanoyl amide [Noteberg 2003]; 0.000129 mM for (2S,5S,6R)-3-aza-2-[m-(m-aminophenyl)benzyl]-5-hydroxy-7-phenyl-6-[(picolyl-L-valinyl)amino]heptanoyl amide [Noteberg 2003]; 0.00015 mM for (2S,5S,6R)-3-aza-2-[p-(m-aminophenyl)benzyl]-5-hydroxy-7-phenyl-6-[(picolyl-L-valinyl)amino]heptanoyl amide [Noteberg 2003]; 0.000379 mM for (2S,5S,6R)-3-aza-5-hydroxy-2-[p-(o-methoxyphenyl)-benzyl]-7-phenyl-6-[(picolyl-L-valinyl)amino]heptanoyl amide [Noteberg 2003]; 0.00054 mM for (2S,5S,6R)-3-aza-2-(p-bromobenzyl)-5-hydroxy-7-phenyl-6-[(picolyl-L-valinyl)amino]heptanoyl amide [Noteberg 2003]; 0.000579 mM for (2S,5S,6R)-3-aza-5-hydroxy-7-phenyl-2-(m-phenylbenzyl)-6-[(picolyl-L-valinyl)amino]heptanoyl amide [Noteberg 2003]; 0.00093 mM for (2S,5S,6R)-3-aza-2-[m-(p-methylphenyl)benzyl]-5-hydroxy-7-phenyl-6-[(picolyl-L-valinyl)amino]heptanoyl amide [Noteberg 2003]; 0.00143 mM for (2S,5S,6R)-3-aza-5-hydroxy-2-[m-(o-methoxyphenyl)-benzyl]-7-phenyl-6-[(picolyl-L-valinyl)amino]heptanoyl amide [Noteberg 2003]; 0.000000037 mM for pepstatin (pH 5.0, 37°C) [Siripurkpong 2002]; Ki value for Iva-Val-Val-Sta-Ala-Sta is below 0.1 nM [Tyas 1999]; 0.0005 mM for Ro40-4388 (pH 4.4, 37°C) [Tyas 1999, Tyas 1998]; 0.00025 mM for Ro40-5576 (pH 4.4, 37°C) [Tyas 1998, Moon 1997]; 0.004 mM for N'1-[(E)-(2,3-dihydroxyphenyl)methylidene]-N'3-[(Z)-(2,3-dihydroxyphenyl)methylidene]benzene-1,3-dicarbohydrazide (pH 4.4, 37°C) [Tyas 1998, Moon 1997]
Ki in Plasmodium falciparum: the Ki-value for Ro17-7109 is above 0.015 mM [Moon 1997]; 0.0007 mM for Ro40-4388 (pH 4.4, 37°C) [Moon 1997]; 0.00013 mM for (2R,3R,4R,5R)-N1,N6-bis[(1S,2R)-2-hydroxy-1-indanyl]-2,5-bis[(2E)-5-trimethylsilyl-pent-2-en-4-ynyl]-3,4-dihydroxyhexane-1,6-diamide [Dame 1994]; 0.000002 mM for 1-methyl-piperidine-4-carboxylic acid (2-benzo[1,3]dioxol-5-yl-ethyl)-(3-[2-(3-chloro-phenoxy)-acetylamino]-2-hydroxy-4-phenyl-butyl)-amide [Haque 1999]; 0.000002 mM for 1-methyl-piperidine-4-carboxylic acid [3-[2-(3-chloro-phenoxy)-acetylamino]-2-hydroxy-4-phenyl-butyl]-[2-(4-methoxy-phenyl)-ethyl]-amide [Haque 1999]; 0.000003 mM for 1-acetyl-piperidine-4-carboxylic acid (2-benzo[1,3]dioxol-5-yl-ethyl)-[3-[2-(3-chloro-phenylamino)-acetylamino]-2-hydroxy-4-phenyl-butyl]-amide [Haque 1999]; 0.000004 mM for 1-acetyl-piperidine-4-carboxylic acid (2-benzo[1,3]dioxol-5-yl-ethyl)-[3-[2-(3-chloro-phenoxy)-acetylamino]-2-hydroxy-4-phenyl-butyl]-amide [Haque 1999]; 0.0000041 mM for 1-Methyl-piperidine-4-carboxylic acid [3-(4-benzyloxy-3,5-dimethoxy-benzoylamino)-2-hydroxy-4-phenyl-butyl]-[2-(4-methoxy-phenyl)-ethyl]-amide [Haque 1999]; 0.0000043 mM for piperidine-4-carboxylic acid [3-[2-(3-chloro-phenoxy)-acetylamino]-2-hydroxy-4-phenyl-butyl]-[2-(4-methoxy-phenyl)-ethyl]-amide [Haque 1999]; 0.0000048 mM for 1-acetyl-piperidine-4-carboxylic acid (2-benzo[1,3]dioxol-5-yl-ethyl)-[3-(4-benzyloxy-3,5-dimethoxy-benzoylamino)-2-hydroxy-4-phenyl-butyl]-amide [Haque 1999]; 0.000009 mM for Piperidine-4-carboxylic acid [3-(4-benzyloxy-3,5-dimethoxy-benzoylamino)-2-hydroxy-4-phenyl-butyl]-[2-(4-methoxy-phenyl)-ethyl]-amide [Haque 1999]; 0.0001 mM for N-[3-[(2-benzo[1,3]dioxol-5-yl-ethyl)-[3-(1,3-dioxo-1,3-dihydro-isoindol-2-yl)-propionyl]-amino]-1-benzyl-2-hydroxy-propyl]-4-benzyloxy-3,5-dimethoxy-benzamide [Haque 1999]; 0.00022 mM for N-(2-benzo[1,3]dioxol-5-yl-ethyl)-N-[3-[2-(3-chloro-phenoxy)-acetylamino]-2-hydroxy-4-phenyl-butyl]-3-(dioxo-1,3-dihydro-isoindol-2-yl)-propionamide [Haque 1999]; 0.0003 mM for N-(2-benzo[1,3]dioxol-5-yl-ethyl)-N-[3-[2-(2,5-dimethyl-phenoxy)-acetylamino]-2-hydroxy-4-phenyl-butyl]-3-(dioxo-1,3-dihydro-isoindol-2-yl)-propionamide [Haque 1999]; 0.0015 mM for 17-Benzyl-14-[2-(3,3-dimethyl-butyrylamino)-3-methyl-butyrylamino]-18-hydroxy-2-isopropyl-3,8,15,20-tetraoxo-1,4,9,16tetraaza-cycloicosane-5-carboxylic acid carbamoylmethyl-amide [Haque 1999]; 0.000085 mM for (2R,3R,4R,5R)-2,5-bis(benzyloxy)-3,4-dihydroxy-N,N'-bis[(1S,2R)-2-hydroxy-2,3-dihydro-1H-inden-1-yl]hexanediamide [Ersmark 2006a]
Ki in Plasmodium falciparum: 0.000096 mM for (2R,3R,4R,5R)-3,4-dihydroxy-N,N'-bis[(1S,2R)-2-hydroxy-2,3-dihydro-1H-inden-1-yl]-2,5-bis(prop-2-en-1-yloxy)hexanediamide [Ersmark 2006a, Ersmark 2006b]; 0.00012 mM for (2R,3R,4R)-2-(benzyloxy)-3,4-dihydroxy-N-[(1S,2R)-2-hydroxy-2,3-dihydro-1H-inden-1-yl]-4-[(2R)-3-oxo-1-oxa-4-azacyclotridecan-2-yl]butanamide [Ersmark 2006a]; 0.00038 mM for (2R,3R,4R)-2-(benzyloxy)-3,4-dihydroxy-N-[(1S,2R)-2-hydroxy-2,3-dihydro-1H-inden-1-yl]-4-[(2R,11E)-3-oxo-1-oxa-4-azacyclotridec-11-en-2-yl]butanamide [Ersmark 2006a]; 0.0011 mM for (2R,3R,4R,5R,14E)-5-(benzyloxy)-3,4-dihydroxy-N-[(1S,2R)-2-hydroxy-2,3-dihydro-1H-inden-1-yl]-6-oxo-1-oxa-7-azacyclohexadec-14-ene-2-carboxamide [Ersmark 2006a]; 0.0022 mM for pyridine-2-carboxylic acid ((S)-1-((1S,2S)-1-(4-bromobenzyloxymethyl)-3-[(S)-1-((S)-1-carbamoyl-3-methyl-butylcarbamoyl)ethylcarbamoyl]-2-hydroxypropylcarbamoyl)-2-methylpropyl)amide [Johansson 2004]; 0.01 mM for N-((1S,2S)-1-(4-bromobenzyloxymethyl)-3-[(S)-1-((S)-1-carbamoyl-3-methylbutylcarbamoyl)ethylcarbamoyl]-2-hydroxypropyl)-2,4,6-trifluorobenzamide [Johansson 2004]; 0.011 mM for pyridine-2-carboxylic acid ((S)-1-((1S,2S)-1-benzyloxymethyl-3-[(S)-1-((S)-1-carbamoyl-3-methylbutylcarbamoyl)ethylcarbamoyl]-2-hydroxypropylcarbamoyl)-2-methylpropyl)amide [Johansson 2004]; 0.015 mM for pyridine-2-carboxylic acid ((R)-1-((1S,2S)-1-(4-bromobenzyloxymethyl)-3-[(S)-1-((S)-1-carbamoyl-3-methyl-butylcarbamoyl)ethylcarbamoyl]-2-hydroxypropylcarbamoyl)-2-methylpropyl)amide [Johansson 2004]; 0.025 mM for pyridine-2-carboxylic acid ((S)-1-[(1S,2S)-1-(4-bromobenzyloxymethyl)-3-cyclohexylcarbamoyl-2-hydroxypropylcarbamoyl]-2-methylpropyl)amide [Johansson 2004]; 0.029 mM for pyridine-2-carboxylic acid ((S)-1-((1S,2S)-1-(4-bromobenzyloxymethyl)-2-hydroxy-3-(2-(3-methoxyphenyl)ethylcarbamoyl)propylcarbamoyl)-2-methylpropyl)amide [Johansson 2004]; 0.03 mM for pyridine-2-carboxylic acid ((S)-1-[(1S,2S)-1-(4-bromobenzyloxymethyl)-2-hydroxy-3-(3-phenylpropylcarbamoyl)propylcarbamoyl]-2-methylpropyl)amide [Johansson 2004]; 0.041 mM for pyridine-2-carboxylic acid ((S)-1-[(1S,2S)-1-(4-bromobenzyloxymethyl)-3-(cyclohexylmethylcarbamoyl)-2-hydroxypropylcarbamoyl]-2-methylpropyl)amide [Johansson 2004]; 0.046 mM for pyridine-2-carboxylic acid ((S)-1-((1S,2S)-3-[(S)-1-((S)-1-carbamoyl-3-methylbutylcarbamoyl)ethylcarbamoyl]-2-hydroxy-1-phenethylpropylcarbamoyl)-2-methylpropyl)amide [Johansson 2004]; 0.068 mM for pyridine-2-carboxylic acid ((S)-1-[(1S,2S)-1-(4-bromobenzyloxymethyl)-3-butylcarbamoyl-2-hydroxypropylcarbamoyl]-2-methylpropyl)amide [Johansson 2004]
Ki in Plasmodium falciparum: 0.074 mM for pyridine-2-carboxylic acid ((S)-1-[(1S,2S)-1-(4-bromobenzyloxymethyl)-2-hydroxy-3-(2-phenylaminoethyl-carbamoyl)propylcarbamoyl]-2-methylpropyl)amide [Johansson 2004]; 0.091 mM for N-((1S,2S)-1-(4-bromobenzyloxymethyl)-3-[(S)-1-((S)-1-carbamoyl-3-methylbutylcarbamoyl)ethylcarbamoyl]-2-hydroxypropyl)-3,4-dichlorobenzamide [Johansson 2004]; 0.131 mM for benzo[1,3]dioxole-5-carboxylic acid ((1S,2S)-1-(4-bromobenzyloxymethyl)-3-[(S)-1-((S)-1-carbamoyl-3-methyl-butylcarbamoyl)ethylcarbamoyl]-2-hydroxypropyl)-amide [Johansson 2004]; 0.139 mM for (3S,4S)-5-(4-bromobenzyloxy)-4-diphenylacetylamino-3-hydroxypentanoic acid [(S)-1-((S)-1-carbamoyl-3-methylbutylcarbamoyl)ethyl]amide [Johansson 2004]; 0.144 mM for (S)-2,3-dihydro-1H-indole-2-carboxylic acid ((1S,2S)-1-(4-bromobenzyloxymethyl)-3-[(S)-1-((S)-1-carbamoyl-3-methylbutylcarbamoyl)ethylcarbamoyl]-2-hydroxypropyl)amide [Johansson 2004]; 0.23 mM for N-[(1S,2S)-1-(4-bromobenzyloxymethyl)-3-cyclohexylcarbamoyl-2-hydroxypropyl]-2,4,6-trifluorobenzamide [Johansson 2004]; 0.248 mM for pyridine-2-carboxylic acid ((S)-1-[(1S,2S)-1-(4-bromobenzyloxymethyl)-2-hydroxy-3-(3-methoxypropylcarbamoyl)propylcarbamoyl]-2-methylpropyl)amide [Johansson 2004]; 0.256 mM for pyridine-2-carboxylic acid ((S)-1-[(1S,2S)-1-(4-bromobenzyloxymethyl)-3-(4-cyanobenzylcarbamoyl)-2-hydroxypropylcarbamoyl]-2-methylpropyl)amide [Johansson 2004]; 0.284 mM for (3S,4S)-5-(4-bromobenzyloxy)-4-(3,3-diphenylpropionylamino)-3-hydroxypentanoic acid [(S)-1-((S)-1-carbamoyl-3-methylbutylcarbamoyl)ethyl]amide [Johansson 2004]; 0.348 mM for (3S,4S)-5-(4-bromobenzyloxy)-3-hydroxy-4-(2-thiophen-2-ylacetylamino)pentanoic acid [(S)-1-((S)-1-carbamoyl-3-methylbutylcarbamoyl)ethyl]amide [Johansson 2004]; 0.39 mM for N-((1S,2S)-1-(4-bromobenzyloxymethyl)-2-hydroxy-3-[2-(3-methoxyphenyl)ethylcarbamoyl]propyl)-2,4,6-trifluorobenzamide [Johansson 2004]; 0.0000009 mM for pyridine-2-carboxylic acid ((S)-1-((1S,2S)-1-(biphenyl-4-ylmethoxymethyl)-3-[(S)-1-((S)-1-carbamoyl-3-methyl-butylcarbamoyl)-ethylcarbamoyl]-2-hydroxy-propylcarbamoyl)-2-methyl-propyl)-amide [Johansson 2005]; 0.0000011 mM for pyridine-2-carboxylic acid ((S)-1-((1S,2S)-1-(4-benzo-[1,3]dioxol-5-yl-benzyloxymethyl)-3-[(S)-1-((S)-1-carbamoyl-3-methyl-butylcarbamoyl)-ethylcarbamoyl]-2-hydroxypropylcarbamoyl)-2-methylpropyl)-amide [Johansson 2005]; 0.0000011 mM for pyridine-2-carboxylic acid ((S)-1-[(1S,2S)-3-[(S)-1-((S)-1-carbamoyl-3-methyl-butylcarbamoyl)-ethylcarbamoyl]-2-hydroxy-1-(4-thiophen-3-yl-benzyloxymethyl)-propyl-carbamoyl]-2-methyl-propyl)-amide [Johansson 2005]
Ki in Plasmodium falciparum: 0.0000019 mM for pyridine-2-carboxylic acid ((S)-1-[(1S,2S)-3-[(S)-1-((S)-1-carbamoyl-3-methyl-butylcarbamoyl)-ethylcarbamoyl]-2-hydroxy-1-(3-thiophen-3-yl-benzyloxymethyl)-propyl-carbamoyl]-2-methyl-propyl)-amide [Johansson 2005]; 0.0000044 mM for pyridine-2-carboxylic acid ((S)-1-((1S,2S)-1-(biphenyl-3-ylmethoxymethyl)-3-[(S)-1-((S)-1-carbamoyl-3-methyl-butylcarbamoyl)-ethylcarbamoyl]-2-hydroxy-propylcar-bamoyl)-2-methyl-propyl)-amide [Johansson 2005]; 0.0000057 mM for pyridine-2-carboxylic acid ((S)-1-((1S,2S)-1-(3-bromobenzyloxymethyl)-3-[(S)-1-((S)-1-carbamoyl-3-methylbutylcarbamoyl)-ethylcarbamoyl]-2-hydroxypropylcarbamoyl)-2-methyl-propyl)-amide [Johansson 2005]; 0.000013 mM for pyridine-2-carboxylic acid ((S)-1-[(1S,2S)-3-butylcarbamoyl-2-hydroxy-1-(4-thiophen-3-yl-benzyloxymethyl)-propylcarbamoyl]-2-methyl-propyl)-amide [Johansson 2005]; 0.000016 mM for pyridine-2-carboxylic acid ((S)-1-[(1S,2S)-1-(biphenyl-4-ylmethoxymethyl)-3-butylcarbamoyl-2-hydroxy-propylcarbamoyl]-2-methylpropyl)-amide [Johansson 2005]; 0.000019 mM for N-((1S,2S)-1-(4-benzo[1,3]dioxol-5-yl-benzyloxymethyl)-3-[(S)-1-((S)-1-carbamoyl-3-methyl-butylcarbamoyl)-ethylcarbamoyl]-2-hydroxy-propyl)-2,4,6-trifluorobenzamide [Johansson 2005]; 0.000045 mM for pyridine-2-carboxylic acid ((S)-1-[(1S,2S)-1-(4-benzo-[1,3]dioxol-5-yl-benzyloxymethyl)-3-butylcarbamoyl-2-hydroxy-propylcarbamoyl]-2-methyl-propyl)-amide [Johansson 2005]; 0.000048 mM for N-((1S,2S)-1-(biphenyl-4-ylmethoxymethyl)-3-[(S)-1-((S)-1-carbamoyl-3-methyl-butylcarbamoyl)-ethylcarbamoyl]-2-hydroxy-propyl)-2,4,6-trifluorobenzamide [Johansson 2005]; 0.000055 mM for N-[(1S,2S)-3-[(S)-1-((S)-1-carbamoyl-3-methyl-butyl-carbamoyl)-ethylcarbamoyl]-2-hydroxy-1-(4-thiophen-3-yl-benzyloxymethyl)-propyl]-2,4,6-trifluorobenzamide [Johansson 2005]; 0.000214 mM for N-[(1S,2S)-1-(biphenyl-4-ylmethoxymethyl)-3-cyclo-hexylcarbamoyl-2-hydroxypropyl]-2,4,6-trifluorobenzamide [Johansson 2005]; 0.00026 mM for N-[(1S,2S)-3-cyclohexylcarbamoyl-2-hydroxy-1-(4-thiophen-3-yl-benzyloxymethyl)-propyl]-2,4,6-trifluorobenzamide [Johansson 2005]; 0.000308 mM for N-((1S,2S)-1-(biphenyl-4-ylmethoxymethyl)-2-hydroxy-3-[2-(3-methoxy-phenyl)-ethylcarbamoyl]-propyl)-2,4,6-trifluorobenzamide [Johansson 2005]; 0.000693 mM for N-((1S,2S)-2-hydroxy-3-[2-(3-methoxy-phenyl)-ethyl-carbamoyl]-1-(4-thiophen-3-yl-benzyloxymethyl)-propyl)-2,4,6-trifluorobenzamide [Johansson 2005]; 0.000000024 mM for pepstatin A [Ersmark 2006b]; 0.00000004 mM for (5S,8S,12S,13S,16S,19S)-13-benzyl-12-hydroxy-8,23,23-trimethyl-16,19-bis(1-methylethyl)-5-(2-methylpropyl)-4,7,10,15,18,21-hexaoxo-3,6,9,14,17,20-hexaazatetracosan-1-amide [Ersmark 2006b]
Ki in Plasmodium falciparum: 0.0000002 mM for N-[(3S)-3-[(2S,5S,14S)-14-[(3,3-dimethylbutanoyl)amino]-2-(1-methylethyl)-3,11,15-trioxo-1,4,10-triazacyclopentadecan-5-yl]-3-hydroxypropanoyl]-L-valyl-L-leucylglycinamide [Ersmark 2006b]; 0.00000025 mM for benzyl [(1S,4S,5R,6R,7S,10S)-4,7-bis[(4-cyanophenoxy)methyl]-5,6-dihydroxy-1,10-bis(1-methylethyl)-2,9,12-trioxo-14-phenyl-13-oxa-3,8,11-triazatetradec-1-yl]carbamate [Ersmark 2006b]; 0.0000005 mM for (4R)-3-[(2S,3S)-3-[[(2,6-dimethylphenoxy)acetyl]amino]-2-hydroxy-4-phenylbutanoyl]-N-[(1S,2R)-2-hydroxy-2,3-dihydro-1H-inden-1-yl]-5,5-dimethyl-1,3-thiazolidine-4-carboxamide [Ersmark 2006b]; 0.00000056 mM for N-[(1S)-1-[[(1S,2S)-1-benzyl-4-[[(1S)-2-[[(1S)-1-carbamoyl-3-methylbutyl]amino]-1-methyl-2-oxoethyl]amino]-2-hydroxy-4-oxobutyl]carbamoyl]-2-methylpropyl]pyridine-2-carboxamide [Ersmark 2006b]; 0.00000059 mM for N-((2S)-1-((2S)-6-amino-1-(4-(6-methoxyquinolin-8-ylamino)pentylamino)-1-oxohexan-2-ylamino)-4-methyl-1-oxopentan-2-yl)-4-(4-((2S,3R)-1-((3S,4S)-1-(butylamino)-3-hydroxy-6-methyl-1-oxoheptan-4-ylamino)-3-methyl-1-oxopentan-2-ylcarbamoyl)phenoxy)benzamide [Ersmark 2006b]; 0.0000011 mM for N-[(1S)-1-[[(1S,2S)-1-([[4-(1,3-benzodioxol-5-yl)benzyl]oxy]methyl)-4-[[(1S)-2-[[(1S)-1-carbamoyl-3-methylbutyl]amino]-1-methyl-2-oxoethyl]amino]-2-hydroxy-4-oxobutyl]carbamoyl]-2-methylpropyl]pyridine-2-carboxamide [Ersmark 2006b]; 0.0000013 mM for (6S,9S,12R,13S,17S,20R,21S)-13,21-dihydroxy-2,17-dimethyl-6,9-bis(1-methylethyl)-4,7,10,15,18-pentaoxo-12,20-bis(trifluoromethyl)-5,8,11,16,19-pentaazatricosan-23-oic acid [Ersmark 2006b]; 0.0000022 mM for N-[(1S)-1-[[(1S,2S)-1-[[(4-bromobenzyl)oxy]methyl]-4-[[(1S)-2-[[(1S)-1-carbamoyl-3-methylbutyl]amino]-1-methyl-2-oxoethyl]amino]-2-hydroxy-4-oxobutyl]carbamoyl]-2-methylpropyl]pyridine-2-carboxamide [Ersmark 2006b]; 0.0000043 mM for N-[(2S,3S)-3-[[(3-chlorophenoxy)acetyl]amino]-2-hydroxy-4-phenylbutyl]-N-[2-(4-methoxyphenyl)ethyl]piperidine-4-carboxamide [Ersmark 2006b]; 0.000006 mM for (2R,3R,4R,5R)-2,5-bis[[(2E)-3-(4-acetylphenyl)prop-2-en-1-yl]oxy]-3,4-dihydroxy-N,N'-bis[(1S,2R)-2-hydroxy-2,3-dihydro-1H-inden-1-yl]hexanediamide [Ersmark 2006b]; 0.000007 mM for (2R,3R,4R,5R)-2,5-bis[[(2E)-3-bromoprop-2-en-1-yl]oxy]-3,4-dihydroxy-N-[(1S,2R)-2-hydroxy-2,3-dihydro-1H-inden-1-yl]-6-oxo-6-[2-(3-phenylpropanoyl)hydrazino]hexanamide [Ersmark 2006b]; 0.000007 mM for (3S,4S)-4-[[(2S)-2-(benzylamino)-3-methylbutanoyl]amino]-N-[(1S)-1-(cyclohexylmethyl)-2-[[3-(1H-imidazol-1-yl)propyl]amino]-2-oxoethyl]-3-hydroxy-5-phenylpentanamide [Ersmark 2006b]
Ki in Plasmodium falciparum: 0.00001 mM for N-[(1S,2S)-1-[[(4-bromobenzyl)oxy]methyl]-4-[[(1S)-2-[[(1S)-1-carbamoyl-3-methylbutyl]amino]-1-methyl-2-oxoethyl]amino]-2-hydroxy-4-oxobutyl]-2,4,6-trifluorobenzamide [Ersmark 2006b]; 0.000011 mM for (2R,3R,4R,5R)-2,5-bis[[(2E)-3-(1,3-benzodioxol-5-yl)prop-2-en-1-yl]oxy]-3,4-dihydroxy-N-[(1S,2R)-2-hydroxy-2,3-dihydro-1H-inden-1-yl]-6-oxo-6-[2-(3-phenylpropanoyl)hydrazino]hexanamide [Ersmark 2006b]; 0.000013 mM for 1-(3-methylbutyl)-N-(4-pentylbenzyl)-N-(4-pyridin-3-ylbenzyl)piperidin-4-amine [Ersmark 2006b]; 0.000014 mM for (3S,6S,9S,12S,15S,18S)-15-(3-amino-3-oxopropyl)-18-sec-butyl-3,9-dibutyl-1-((S)-1-((S)-2,6-diaminohexanoyl)pyrrolidin-2-yl)-6-(hydroxymethyl)-12-isobutyl-1,4,7,13,16-pentaoxo-2,5,8,11,14,17-hexaazanonadecan-19-oic acid [Ersmark 2006b]; 0.000018 mM for 3-amino-N-[(1S,3S,4S)-4-[[(2,6-dimethylphenoxy)acetyl]amino]-3-hydroxy-1-(2-methylpropyl)-5-phenylpentyl]benzamide [Ersmark 2006b]; 0.00003 mM for 4-(1-benzofuran-2-yl)-Nalpha-[(2S,3S)-2-hydroxy-4-phenyl-3-[[N-(pyridin-2-ylcarbonyl)-L-valyl]amino]butyl]-L-phenylalaninamide [Ersmark 2006b]; 0.00003 mM for 4-amino-N-[(1S,3S,4S)-4-[[(2,6-dimethylphenoxy)acetyl]amino]-3-hydroxy-1-(2-methylpropyl)-5-phenylpentyl]benzamide [Ersmark 2006b]; 0.000034 mM for methyl 4'-([[1-(1H-imidazol-2-ylmethyl)piperidin-4-yl][(4-pentylphenyl)carbonyl]amino]methyl)biphenyl-4-carboxylate [Ersmark 2006b]; 0.000044 mM for L-lysyl-L-prolyl-L-phenylalanyl-N-[(1S)-1-benzyl-2-[[(1S)-1-benzyl-2-[[(1S)-2-[[(1S)-1-carboxy-2-hydroxyethyl]amino]-1-(hydroxymethyl)-2-oxoethyl]amino]-2-oxoethyl]amino]ethyl]-L-norleucinamide [Ersmark 2006b]; 0.000046 mM for N-[(1S)-1-([(1S,2S)-3-[(2-amino-2-oxoethyl)(benzyl)amino]-1-benzyl-2-hydroxypropyl]carbamoyl)-2-methylpropyl]pyridine-2-carboxamide [Ersmark 2006b]; 0.000046 mM for N-[(3S,4S)-3-hydroxy-6-phenyl-4-[[N-(pyridin-2-ylcarbonyl)-L-valyl]amino]hexanoyl]-L-alanyl-L-leucinamide [Ersmark 2006b]; 0.00005 mM for (3S,4S)-N-butyl-3-hydroxy-6-methyl-4-((2S,3R)-3-methyl-2-(2-(naphthalen-2-yl)acetamido)pentanamido)heptanamide [Ersmark 2006b]; 0.000056 mM for N-[4-(1,3-benzodioxol-5-yl)benzyl]-N-(3-butylheptyl)-4-pentylbenzamide [Ersmark 2006b]; 0.00006 mM for 4-chloro-5-(4-chlorophenoxy)-2-[([[4-chloro-3-(trifluoromethyl)phenyl]amino]carbonyl)amino]benzenesulfonate [Ersmark 2006b]; 0.000065 mM for 4-(1,3-benzodioxol-5-yl)-Nalpha-[(2S,3S)-2-hydroxy-3-([N-[3-(1H-indol-3-yl)propanoyl]-L-valyl]amino)-4-phenylbutyl]-L-phenylalaninamide [Ersmark 2006b]; 0.00007 mM for (4R)-N-tert-butyl-3-[(2S,3S)-2-hydroxy-3-([N-[(isoquinolin-5-yloxy)acetyl]-S-methyl-L-cysteinyl]amino)-4-phenylbutanoyl]-1,3-thiazolidine-4-carboxamide [Ersmark 2006b]
Ki in Plasmodium falciparum: 0.0001 mM for N-[(1S,2S)-3-[[2-(1,3-benzodioxol-5-yl)ethyl][3-(1,3-dioxo-1,3-dihydro-2H-isoindol-2-yl)propanoyl]amino]-1-benzyl-2-hydroxypropyl]-4-(benzyloxy)-3,5-dimethoxybenzamide [Ersmark 2006b]; 0.000117 mM for N-[(1S)-1-[[(1S,2S)-3-[[(1S)-2-amino-1-(biphenyl-4-ylmethyl)-2-oxoethyl]amino]-1-benzyl-2-hydroxypropyl]carbamoyl]-2-methylpropyl]pyridine-2-carboxamide [Ersmark 2006b]; 0.000121 mM for N-[(1S)-1-[[(1S,2S)-3-([(1S)-2-amino-1-[(4'-methylbiphenyl-4-yl)methyl]-2-oxoethyl]amino)-1-benzyl-2-hydroxypropyl]carbamoyl]-2-methylpropyl]pyridine-2-carboxamide [Ersmark 2006b]; 0.000142 mM for (2R,3R,4R,5R)-2,5-bis[[(2E)-3-bromoprop-2-en-1-yl]oxy]-6-[2-[(4-tert-butylphenyl)carbonyl]hydrazino]-3,4-dihydroxy-N-[(1S,2R)-2-hydroxy-2,3-dihydro-1H-inden-1-yl]-6-oxohexanamide [Ersmark 2006b]; 0.000145 mM for (2R,3R,4R,5R)-2,5-bis[[(2E)-3-(4-acetylphenyl)prop-2-en-1-yl]oxy]-3,4-dihydroxy-N-[(1S,2R)-2-hydroxy-2,3-dihydro-1H-inden-1-yl]-6-oxo-6-[2-(3-phenylpropanoyl)hydrazino]hexanamide [Ersmark 2006b]; 0.0004 mM for benzyl 2-benzyl-2-[(2S,3R)-3-[(4-bromobenzyl)oxy]-2-hydroxy-4-oxo-4-[(2-piperidin-1-ylethyl)amino]butyl]hydrazinecarboxylate [Ersmark 2006b]; 0.00049 mM for (3S,4S)-4-[([4-[4-amino-3-(4-chlorophenyl)butanoyl]-1-(biphenyl-4-ylmethyl)piperazin-2-yl]acetyl)amino]-N-butyl-3-hydroxy-5-phenylpentanamide [Ersmark 2006b]; 0.000579 mM for N-[(1S)-1-[[(1S,2S)-3-[[(1S)-2-amino-1-(biphenyl-3-ylmethyl)-2-oxoethyl]amino]-1-benzyl-2-hydroxypropyl]carbamoyl]-2-methylpropyl]pyridine-2-carboxamide [Ersmark 2006b]; 0.00065 mM for N-[(1S)-1-[[(1S,2S)-3-[[(1S)-2-amino-1-(biphenyl-4-ylmethyl)-2-oxoethyl](benzyl)amino]-1-benzyl-2-hydroxypropyl]carbamoyl]-2-methylpropyl]pyridine-2-carboxamide [Ersmark 2006b]; 0.0007 mM for benzyl 3-benzyl-4-([2-[(1-formyl-3-methylbutyl)amino]-2-oxo-1-phenylethyl]amino)-4-oxobutanoate [Ersmark 2006b]; 0.0015 mM for (2R,3R,4R,5R)-2,5-bis[[(2E)-3-bromoprop-2-en-1-yl]oxy]-N'1,N'6-bis[(4-tert-butylphenyl)carbonyl]-3,4-dihydroxyhexanedihydrazide [Ersmark 2006b]; 0.0015 mM for (2S,5S,14S,17S,18S)-N-(2-amino-2-oxoethyl)-17-benzyl-18-hydroxy-14-[[N-(3-methylbutanoyl)-L-valyl]amino]-2-(1-methylethyl)-3,8,15,20-tetraoxo-1,4,9,16-tetraazacycloicosane-5-carboxamide [Ersmark 2006b]; 0.002 mM for 6-[3-(1,3-benzothiazol-2-ylsulfanyl)propyl]-7-(2-naphthalen-1-ylethoxy)-1,2,3,4-tetrahydro-1,4-epiminonaphthalene [Ersmark 2006b]; 0.0032 mM for Nalpha-[(2S,3S)-2-hydroxy-4-phenyl-3-[[N-(pyridin-2-ylcarbonyl)-L-valyl]amino]butyl]-L-phenylalaninamide [Ersmark 2006b]
Ki in Plasmodium falciparum: 0.0033 mM for N2-[(2S,3S)-2-hydroxy-4-phenyl-3-[[N-(pyridin-2-ylcarbonyl)-L-valyl]amino]butyl]-L-leucinamide [Ersmark 2006b]; 0.0041 mM for (2R,3R,4R,5R)-3,4-dihydroxy-N,N'-bis[(1S)-2-methyl-1-(methylcarbamoyl)propyl]-2,5-bis(prop-2-en-1-yloxy)hexanediamide [Ersmark 2006b]; 0.0061 mM for 4-([[(4-phenoxyphenyl)amino]carbonyl]amino)benzenecarboximidamide [Ersmark 2006b]; 0.02 mM for 4-(benzyloxy)-N-[(1S,2S)-3-[(1-benzylpiperidin-4-yl)amino]-1-(cyclohexylmethyl)-2-hydroxypropyl]-3,5-dimethoxybenzamide [Ersmark 2006b]; 4 mM for 2-([2-[4-([[3-(naphthalen-2-ylmethoxy)-7-azabicyclo[2.2.1]hept-2-yl]oxy]methyl)phenoxy]ethyl]sulfanyl)-1,3-benzothiazole [Ersmark 2006b]; 0.0000039 mM for N-((2S,3S)-1-((3S,4S)-1-(butylamino)-3-hydroxy-6-methyl-1-oxoheptan-4-ylamino)-3-methyl-1-oxopentan-2-yl)-4-(4-((2S)-1-((2S)-1-(4-(6-methoxyquinolin-8-ylamino)pentylamino)-1-oxopropan-2-ylamino)-1-oxopropan-2-ylcarbamoyl)phenoxy)benzamide [DellAgli 2006]; 0.0000099 mM for (S)-propyl 6-amino-2-((S)-2-(4-(4-((2S,3S)-1-((3S,4S)-1-(butylamino)-3-hydroxy-6-methyl-1-oxoheptan-4-ylamino)-3-methyl-1-oxopentan-2-ylcarbamoyl)phenoxy)benzamido)-4-methylpentanamido)hexanoate [DellAgli 2006]; 0.00001 mM for N-((2S)-1-((2S)-6-amino-1-(4-(6-methoxyquinolin-8-ylamino)pentylamino)-1-oxohexan-2-ylamino)-1-oxopropan-2-yl)-4-(4-((2S,3S)-1-((3S,4S)-1-(butylamino)-3-hydroxy-6-methyl-1-oxoheptan-4-ylamino)-3-methyl-1-oxopentan-2-ylcarbamoyl)phenoxy)benzamide [DellAgli 2006]; 0.000011 mM for (S)-propyl 6-(tert-butoxycarbonylamino)-2-((S)-2-(4-(4-((2S,3S)-1-((3S,4S)-1-(butylamino)-3-hydroxy-6-methyl-1-oxoheptan-4-ylamino)-3-methyl-1-oxopentan-2-ylcarbamoyl)phenoxy)benzamido)-4-methylpentanamido)hexanoate (not cytotoxic against human fibroblasts at 0.100 mM and are highly selective for plasmepsins vs human cathepsin D) [DellAgli 2006]; 0.0000121 mM for N-((2S,3S)-1-((3S,4S)-1-(butylamino)-3-hydroxy-6-methyl-1-oxoheptan-4-ylamino)-3-methyl-1-oxopentan-2-yl)-4-(4-((2S)-1-(4-(6-methoxyquinolin-8-ylamino)pentylamino)-4-methyl-1-oxopentan-2-ylcarbamoyl)phenoxy)benzamide (not cytotoxic against human fibroblasts at 0.100 mM and are highly selective for plasmepsins vs human cathepsin D) [DellAgli 2006]; 0.0000263 mM for N-((2S,3S)-1-((3S,4S)-1-(butylamino)-3-hydroxy-6-methyl-1-oxoheptan-4-ylamino)-3-methyl-1-oxopentan-2-yl)-4-(4-((2S)-1-((2S)-1-(4-(6-methoxyquinolin-8-ylamino)pentylamino)-1-oxopropan-2-ylamino)-4-methyl-1-oxopentan-2-ylcarbamoyl)phenoxy)benzamide (not cytotoxic against human fibroblasts at 0.100 mM and are highly selective for plasmepsins vs human cathepsin D) [DellAgli 2006]
Ki in Plasmodium falciparum: 0.0000589 mM for (3S,4S)-N-butyl-3-hydroxy-6-methyl-4-((2S,3S)-3-methyl-2-(2-(naphthalen-2-yloxy)acetamido)pentanamido)heptanamide [DellAgli 2006]; 0.000103 mM for N-((2S,3S)-1-((3S,4S)-1-(butylamino)-3-hydroxy-6-methyl-1-oxoheptan-4-ylamino)-3-methyl-1-oxopentan-2-yl)-4-(4-((2S)-1-((2S)-1-(4-(6-methoxyquinolin-8-ylamino)pentylamino)-4-methyl-1-oxopentan-2-ylamino)-4-methyl-1-oxopentan-2-ylcarbamoyl)phenoxy)benzamid [DellAgli 2006]; 0.000112 mM for N-((2S,3S)-1-((3S,4S)-1-(butylamino)-3-hydroxy-6-methyl-1-oxoheptan-4-ylamino)-3-methyl-1-oxopentan-2-yl)-4-(4-(4-(6-methoxyquinolin-8-ylamino)pentylcarbamoyl)phenoxy)benzamide [DellAgli 2006]; 0.000403 mM for tert-butyl (5S)-5-((S)-2-(4-(4-((2S,3S)-1-((3S,4S)-1-(butylamino)-3-hydroxy-6-methyl-1-oxoheptan-4-ylamino)-3-methyl-1-oxopentan-2-ylcarbamoyl)phenoxy)benzamido)-4-methylpentanamido)-6-(4-(6-methoxyquinolin-8-ylamino)pentylamino)-6-oxohexylcarbamate [DellAgli 2006]; 0.0004 mM for [5-([[(4-bromophenyl)carbonyl]oxy]methyl)-2,3,4,7-tetrahydro-1H-azepin-3-yl]methyl 4-aminobenzoate [Luksch 2008]; 0.0008 mM for 2,3,4,7-tetrahydro-1H-azepine-3,5-diyldimethanediyl bis(4-aminobenzoate) [Luksch 2008]; 0.001 mM for [6-([[(4-aminophenyl)carbonyl]oxy]methyl)-2,5,6,7-tetrahydro-1H-azepin-4-yl]methyl naphthalene-1-carboxylate [Luksch 2008]; 0.0013 mM for [6-([[(4-nitrophenyl)carbonyl]oxy]methyl)-2,5,6,7-tetrahydro-1H-azepin-4-yl]methyl naphthalene-1-carboxylate [Luksch 2008]; 0.0024 mM for [6-([[(4-aminophenyl)carbonyl]oxy]methyl)-2,5,6,7-tetrahydro-1H-azepin-4-yl]methyl 7aH-indole-3-carboxylate [Luksch 2008]; 0.000006 mM for (R)-N-[(1S,2R)-2-hydroxyindan-1-yl]-3-[(2S,3S)-3-(2,6-dimethyl-4-(pyridine-4-ylmethyl)amino-phenoxyacetyl)amino-2-hydroxy-4-phenylbutanoyl]-5,5-dimethyl-1,3-thiazolidine-4-carboxamide (pH 4.0, 25°C) [Hidaka 2008]; 0.000007 mM for (R)-N-[(1S,2R)-2-hydroxyindan-1-yl]-3-[(2S,3S)-3-(2,6-dimethyl-4-ethylamino-phenoxyacetyl)amino-2-hydroxy-4-phenylbutanoyl]-5,5-dimethyl-1,3-thiazolidine-4-carboxamide (pH 4.0, 25°C) [Hidaka 2008]; 0.00001 mM for (R)-N-[(1S,2R)-2-hydroxyindan-1-yl]-3-[(2S,3S)-3-(4-hydroxymethylphenoxyacetyl)amino-2-hydroxy-4-phenylbutanoyl]-5,5-dimethyl-1,3-thiazolidine-4-carboxamide (pH 4.0, 25°C) [Hidaka 2008]; 0.00001 mM for (R)-N-[(1S,2R)-2-hydroxyindan-1-yl]-3-[(2S,3S)-3-(2,6-dimethyl-4-(pyridine-2-ylmethyl)amino-phenoxyacetyl)amino-2-hydroxy-4-phenylbutanoyl]-5,5-dimethyl-1,3-thiazolidine-4-carboxamide (pH 4.0, 25°C) [Hidaka 2008]; 0.000025 mM for (R)-N-[(1S,2R)-2-hydroxyindan-1-yl]-3-[(2S,3S)-3-(2,6-dimethyl-4-methylamino-phenoxyacetyl)amino-2-hydroxy-4-phenylbutanoyl]-5,5-dimethyl-1,3-thiazolidine-4-carboxamide (pH 4.0, 25°C) [Hidaka 2008]
Ki in Plasmodium falciparum: 0.0000019 mM for extract from Plexaura homomalla (pH 4.4, 37°C) [Ramirez 2009]; 0.0000464 mM for extract from Xestospongia muta (pH 4.4, 37°C) [Ramirez 2009]; 0.0001 mM for (3S,4S)-pyrrolidine-3,4-diyl bis(naphthalen-1-ylacetate) (pH 4.5, temperature not specified in the publication) [Luksch 2010]; 0.00043 mM for N,N'-(3S,4S)-pyrrolidine-3,4-diylbis(N-benzyl-2-phenylacetamide) (pH 4.5, temperature not specified in the publication) [Luksch 2010]; 0.0005 mM for N-benzyl-2-bromo-N-[(4-[[2-(2,4-dichlorophenyl)ethyl][3-(1,3-dioxo-1,3-dihydro-2H-isoindol-2-yl)propanoyl]amino]pyrrolidin-3-yl)methyl]-4,5-dimethoxybenzamide (pH 4.5, temperature not specified in the publication) [Luksch 2010]; 0.00063 mM for N-benzyl-2-bromo-N-[(4-[[2-(2,4-dichlorophenyl)ethyl](4-phenylbutanoyl)amino]pyrrolidin-3-yl)methyl]-4,5-dimethoxybenzamide (pH 4.5, temperature not specified in the publication) [Luksch 2010]; 0.001 mM for (3S,4S)-pyrrolidine-3,4-diyl bis(naphthalen-2-ylacetate) (pH 4.5, temperature not specified in the publication) [Luksch 2010]; 0.0114 mM for (3S,4S)-pyrrolidine-3,4-diyl bis(phenylacetate) (pH 4.5, temperature not specified in the publication) [Luksch 2010]; 0.019 mM for (3S,4S)-pyrrolidine-3,4-diyl dibenzoate (pH 4.5, temperature not specified in the publication) [Luksch 2010]; 0.0472 mM for (3S,4S)-pyrrolidine-3,4-diyl bis(3,3-dimethylbutanoate) (pH 4.5, temperature not specified in the publication) [Luksch 2010]; 0.0512 mM for (3S,4S)-pyrrolidine-3,4-diyl bis(3-methylbutanoate) (pH 4.5, temperature not specified in the publication) [Luksch 2010]; 0.163 mM for (3S,4S)-pyrrolidine-3,4-diyl dicyclohexanecarboxylate (pH 4.5, temperature not specified in the publication) [Luksch 2010]; 0.01 mM for LCu(CH3COO)2 (pH 4.7, 37°C) [Mohapatra 2010]; 0.013 mM for LCuCl2 (pH 4.7, 37°C) [Mohapatra 2010]; 0.000035 mM for N-((S)-1-(((2S,3S)-5-(((R)-1-(((S)-1-amino-4-methyl-1-oxopentan-2-yl)amino)-3-chloro-1-oxopropan-2-yl)amino)-3-hydroxy-5-oxo-1-phenylpentan-2-yl)amino)-3-methyl-1-oxobutan-2-yl)-picolinamide (pH 5.0, 37°C) [Gupta 2010]; 0.000333 mM for N-((S)-1-(((2S,3S)-5-(((S)-1-(((S)-1-amino-4-methyl-1-oxopentan-2-yl)amino)-3-cyano-1-oxopropan-2-yl)amino)-3-hydroxy-5-oxo-1-phenylpentan-2-yl)amino)-3-methyl-1-oxobutan-2-yl)picolinamide (pH 5.0, 37°C) [Gupta 2010]; 0.00000007 mM for pepstatin A (at pH 5.0 and 25°C) [Mishra 2018]; 0.0000013 mM for KNI-10333 (at pH 5.0 and 25°C) [Mishra 2018]; 0.000003 mM for KNI-10343 (at pH 5.0 and 25°C) [Mishra 2018]
Ki in Plasmodium falciparum: 0.0000033 mM for KNI-10743 (at pH 5.0 and 25°C) [Mishra 2018]; 0.000004 mM for KNI-10395 (at pH 5.0 and 25°C) [Mishra 2018]; 0.0000056 mM for KNI-10742 (at pH 5.0 and 25°C) [Mishra 2018]
IC50 in Plasmodium falciparum: 0.0003467 mM for SC-50083 (IC50: 0.0003467 mM) [Siripurkpong 2002]; 0.0000001 mM for Iva-Val-Val-Sta-Ala-Sta (IC50: 0.1 nM) [Hill 1994]; 0.0000006 mM for Ac-Val-Val-Sta-Ala-Sta (IC50: 0.6 nM) [Hill 1994]; 0.00015 mM for butyloxycarbonyl-His-Pro-Phe-His-Leu-PSI[CH(OH)-CH2]-Val-Ile-His (IC50: 150 nM) [Hill 1994]; 0.001 mM for butyloxycarbonyl-His-Pro-Phe-His-Sta-Leu-Phe-NH2 (IC50: 1000 nM) [Hill 1994]; 100 mM for Lac-Val-Sta-Ala-Sta (IC50: 100 mM) [Hill 1994]; 0.000046 mM for N-((4'-[2-(benzylamino)-2-oxoethyl]biphenyl-4-yl)methyl)-N-[2-(dibutylamino)ethyl]-4-pentylbenzamide (IC50: 46 nM) [Corminboeuf 2006]; 0.000056 mM for N-[2-(dibutylamino)ethyl]-4-pentyl-N-([4'-(thiomorpholin-4-ylcarbonyl)biphenyl-4-yl]methyl)benzamide (IC50: 56 nM) [Corminboeuf 2006]; 0.000072 mM for N-benzyl-4'-(([2-(dibutylamino)ethyl][(4-pentylphenyl)carbonyl]amino)methyl)biphenyl-4-carboxamide (IC50: 72 nM) [Corminboeuf 2006]; 0.000074 mM for N-[2-(dibutylamino)ethyl]-N-([4'-(2-morpholin-4-yl-2-oxoethyl)biphenyl-4-yl]methyl)-4-pentylbenzamide (IC50: 74 nM) [Corminboeuf 2006]; 0.000077 mM for 4'-(([2-(dibutylamino)ethyl][(4-pentylphenyl)carbonyl]amino)methyl)-N,N-dimethylbiphenyl-4-carboxamide (IC50: 77 nM) [Corminboeuf 2006]; 0.000091 mM for N-[2-(dibutylamino)ethyl]-N-([4'-(2-morpholin-4-yl-2-oxoethyl)biphenyl-4-yl]methyl)-4-pentylbenzamide (IC50: 91 nM) [Corminboeuf 2006]; 0.000101 mM for N-[4-(1,3-benzodioxol-5-yl)benzyl]-N-[2-(dibutylamino)ethyl]-4-pentylbenzamide (IC50: 101 nM) [Corminboeuf 2006]; 0.000143 mM for N-(biphenyl-4-ylmethyl)-N-[2-(dibutylamino)ethyl]-4-pentylbenzamide (IC50: 143 nM) [Corminboeuf 2006]; 0.000154 mM for N-[4-(([2-(dibutylamino)ethyl][(4-pentylphenyl)carbonyl]amino)methyl)phenyl]-2-methoxypyridine-4-carboxamide (IC50: 154 nM) [Corminboeuf 2006]; 0.000165 mM for N-[4-(1,3-benzodioxol-5-yl)benzyl]-4-pentyl-N-(2-[4-(3-phenylpropyl)piperidin-1-yl]ethyl)benzamide (IC50: 165 nM) [Corminboeuf 2006]; 0.000183 mM for methyl [4'-(([2-(dibutylamino)ethyl][(4-pentylphenyl)carbonyl]amino)methyl)biphenyl-4-yl]acetate (IC50: 183 nM) [Corminboeuf 2006]; 0.000188 mM for N-[2-(dibutylamino)ethyl]-4-pentyl-N-(4-thiomorpholin-4-ylbenzyl)benzamide (IC50: 188 nM) [Corminboeuf 2006]; 0.00019 mM for N-[4-(1,3-benzodioxol-5-yl)benzyl]-N-[2-(4-benzylpiperidin-1-yl)ethyl]-4-pentylbenzamide (IC50: 190 nM) [Corminboeuf 2006]; 0.0002 mM for N-[2-(dibutylamino)ethyl]-4-pentyl-N-[4-(4-phenylpiperazin-1-yl)benzyl]benzamide (IC50: 200 nM) [Corminboeuf 2006]

Enzyme: EC 3.4.23.39: plasmepsin II.

References:
[Berry 2000] Berry, C. Plasmepsins as antimalarial targets (2000), Curr. Opin. Drug Discov. Devel., 3, 624-629.
[Dahlgren 2003] Dahlgren, A.; Kvarnstrom, I.; Vrang, L.; Hamelink, E.; Hallberg, A.; Rosenquist, A.; Samuelsson, B. New inhibitors of the malaria aspartyl proteases plasmepsin I and II (2003), Bioorg. Med. Chem., 11, 3423-3437.
[Moon 1998] Moon, R.P.; Bur, D.; Loetscher, H.; D'Arcy, A.; Tyas, L.; Oefner, C.; Grueninger-Leitch, F.; Mona, D.; Rupp, K.; Dorn, A.; Matile, H.; Certa, U.; Berry, C.; Kay, J.; Ridley, R.G. Studies on plasmepsins I and II from the malarial parasite Plasmodium falciparum and their exploitation as drug targets (1998), Adv. Exp. Med. Biol., 436, 397-406.
[Noteberg 2003] Noteberg, D.; Hamelink, E.; Hulten, J.; Wahlgren, M.; Vrang, L.; Samuelsson, B.; Hallberg, A. Design and synthesis of plasmepsin I and plasmepsin II inhibitors with activity in Plasmodium falciparum-infected cultured human erythrocytes (2003), J. Med. Chem., 46, 734-746.
[Siripurkpong 2002] Siripurkpong, P.; Yuvaniyama, J.; Wilairat, P.; Goldberg, D.E. Active Site Contribution to Specificity of the Aspartic Proteases Plasmepsins I and II (2002), J. Biol. Chem., 277, 41009-41013.
[Tyas 1999] Tyas, L.; Gluzman, I.; Moon, R.P.; Rupp, K.; Westling, J.; Ridley, R.G.; Kay, J.; Goldberg, D.E.; Berry, C. Naturally-occurring and recombinant forms of the aspartic proteinases plasmepsins I and II from the human malaria parasite Plasmodium falciparum (1999), FEBS Lett., 454, 210-214.
[Tyas 1998] Tyas, L.; Moon, R.P.; Loetscher, H.; Dunn, B.M.; Kay, J.; Ridley, R.G.; Berry, C. Plasmepsins I and II from the malarial parasite Plasmodium falciparum (1998), Adv. Exp. Med. Biol., 436, 407-411.
[Moon 1997] Moon, R.P.; Tyas, L.; Certa, U.; Rupp, K.; Bur, D.; Jacquet, C.; Matile, H.; Loetscher, H.; Grueninger-Leitch, F.; et al. Expression and characterization of plasmepsin I from Plasmodium falciparum (1997), Eur. J. Biochem., 244, 552-560.
[Hill 1994] Hill, J.; Tyas, L.; Phylip, L.H.; Kay, J.; Dunn, B.M.; Berry, C. High level expression and characterisation of plasmepsin II, an aspartic proteinase from Plasmodium falciparum (1994), FEBS Lett., 352, 155-158.
[Dame 1994] Dame, J.B.; Reddy, G.R.; Yowell, C.A.; Dunn, B.M.; Kay, J.; Berry, C. Sequence, expression and modeled structure of an aspartic proteinase from the human malaria parasite Plasmidum falciparum (1994), Mol. Biochem. Parasitol., 64, 177-190.
[Haque 1999] Haque, T.S.; Skillman, A.G.; Lee, C.E.; Habashita, H.; Gluzman, I.Y.; Ewing, T.J.; Goldberg, D.E.; Kuntz, I.D.; Ellman, J.A. Potent, low-molecular-weight non-peptide inhibitors of malarial aspartyl protease plasmepsin II (1999), J. Med. Chem., 42, 1428-1440.
[Ersmark 2006a] Ersmark, K.; Nervall, M.; Gutierrez-de-Teran, H.; Hamelink, E.; Janka, L.K.; Clemente, J.C.; Dunn, B.M.; Gogoll, A.; Samuelsson, B.; Qvist, J.; Hallberg, A. Macrocyclic inhibitors of the malarial aspartic proteases plasmepsin I, II, and IV (2006), Bioorg. Med. Chem., 14, 2197-2208.
[Corminboeuf 2006] Corminboeuf, O.; Dunet, G.; Hafsi, M.; Grimont, J.; Grisostomi, C.; Meyer, S.; Binkert, C.; Bur, D.; Jones, A.; Prade, L.; Brun, R.; Boss, C. Inhibitors of plasmepsin II-potential antimalarial agents (2006), Bioorg. Med. Chem. Lett., 16, 6194-6199.
[Johansson 2004] Johansson, P.O.; Chen, Y.; Belfrage, A.K.; Blackman, M.J.; Kvarnstroem, I.; Jansson, K.; Vrang, L.; Hamelink, E.; Hallberg, A.; Rosenquist, A.; Samuelsson, B. Design and synthesis of potent inhibitors of the malaria aspartyl proteases plasmepsin I and II. Use of solid-phase synthesis to explore novel statine motifs (2004), J. Med. Chem., 47, 3353-3366.
[Johansson 2005] Johansson, P.O.; Lindberg, J.; Blackman, M.J.; Kvarnstroem, I.; Vrang, L.; Hamelink, E.; Hallberg, A.; Rosenquist, A.; Samuelsson, B. Design and synthesis of potent inhibitors of plasmepsin I and II: X-ray crystal structure of inhibitor in complex with plasmepsin II (2005), J. Med. Chem., 48, 4400-4409.
[Ersmark 2006b] Ersmark, K.; Samuelsson, B.; Hallberg, A. Plasmepsins as potential targets for new antimalarial therapy (2006), Med. Res. Rev., 26, 626-666.
[DellAgli 2006] DellAgli, M.; Parapini, S.; Galli, G.; Vaiana, N.; Taramelli, D.; Sparatore, A.; Liu, P.; Dunn, B.M.; Bosisio, E.; Romeo, S. High antiplasmodial activity of novel plasmepsins I and II inhibitors (2006), J. Med. Chem., 49, 7440-7449.
[Luksch 2008] Luksch, T.; Chan, N.S.; Brass, S.; Sotriffer, C.A.; Klebe, G.; Diederich, W.E. Computer-aided design and synthesis of nonpeptidic plasmepsin II and IV inhibitors (2008), ChemMedChem, 3, 1323-1336.
[Hidaka 2008] Hidaka, K.; Kimura, T.; Ruben, A.J.; Uemura, T.; Kamiya, M.; Kiso, A.; Okamoto, T.; Tsuchiya, Y.; Hayashi, Y.; Freire, E.; Kiso, Y. Antimalarial activity enhancement in hydroxymethylcarbonyl (HMC) isostere-based dipeptidomimetics targeting malarial aspartic protease plasmepsin (2008), Bioorg. Med. Chem., 16, 10049-10060.
[Ramirez 2009] Ramirez, A.R.; Guerra, Y.; Otero, A.; Garcia, B.; Berry, C.; Mendiola, J.; Hernandez-Zanui, A.; Chavez, M. Generation of an affinity matrix useful in the purification of natural inhibitors of plasmepsin II, an antimalarial-drug target (2009), Biotechnol. Appl. Biochem., 52, 149-157.
[Luksch 2010] Luksch, T.; Blum, A.; Klee, N.; Diederich, W.E.; Sotriffer, C.A.; Klebe, G. Pyrrolidine derivatives as plasmepsin inhibitors: binding mode analysis assisted by molecular dynamics simulations of a highly flexible protein (2010), ChemMedChem, 5, 443-454.
[Mohapatra 2010] Mohapatra, S.C.; Tiwari, H.K.; Singla, M.; Rathi, B.; Sharma, A.; Mahiya, K.; Kumar, M.; Sinha, S.; Chauhan, S.S. Antimalarial evaluation of copper(II) nanohybrid solids: inhibition of plasmepsin II, a hemoglobin-degrading malarial aspartic protease from Plasmodium falciparum (2010), J. Biol. Inorg. Chem., 15, 373-385.
[Gupta 2010] Gupta, D.; Yedidi, R.S.; Varghese, S.; Kovari, L.C.; Woster, P.M. Mechanism-based inhibitors of the aspartyl protease plasmepsin II as potential antimalarial agents (2010), J. Med. Chem., 53, 4234-4247.
[Mishra 2018] Mishra, V.; Rathore, I.; Arekar, A.; Sthanam, L.K.; Xiao, H.; Kiso, Y.; Sen, S.; Patankar, S.; Gustchina, A.; Hidaka, K.; Wlodawer, A.; Yada, R.Y.; Bhaumik, P. Deciphering the mechanism of potent peptidomimetic inhibitors targeting plasmepsins - biochemical and structural insights (2018), FEBS J., 285, 3077-3096 .